Synthesis and degradation of ketone bodies (SABIO-RK pathway)
Class: Lipid Metabolism

1. Succinyl-CoA + Acetoacetate <-> Succinate + Acetoacetyl-CoA
   succinyl-CoA:acetate CoA-transferase (EC 2.8.3.18): Acetobacter aceti B3EY95
2. 3-Hydroxy-3-methylglutaryl-CoA <-> Acetyl-CoA + Acetoacetate
   hydroxymethylglutaryl-CoA lyase (EC 4.1.3.4): Anas platyrhynchos; Homo sapiens HMGCL (P35914), HMGCLL1 (Q8TB92)
   activators (+): 1,4-Dithiothreitol; Mg2+; Mn2+
   inhibitors (-): Acetyldithio-CoA; S-(4-Carboxy-3-hydroxy-isoamyl)-CoA
   cofactors: Mg2+; Mn2+
3. Coenzyme A + 3-Hydroxy-3-methylglutaryl-CoA <-> H2O + Acetyl-CoA + Acetoacetyl-CoA
   hydroxymethylglutaryl-CoA synthase (EC 2.3.3.10): Enterococcus faecalis mvaS (Q9FD71); Gallus gallus HMGCS1 (P23228); Mus musculus Hmgcs2 (P54869)
   inhibitors (-): Acetyldithio-CoA
4. NAD+ + (R)-3-Hydroxybutanoate <-> NADH + H+ + Acetoacetate
   3-hydroxybutyrate dehydrogenase (EC 1.1.1.30): Bos taurus BDH1 (Q02337); Camelus dromedarius; Homo sapiens BDH2 (Q9BUT1); Jaculus orientalis; Rattus norvegicus Bdh1 (P29147); Zoogloea ramigera
   With NAD(+) or NADP(+) as acceptor (EC 1.1.1): Haemophilus influenzae ltnD (P44979)
   activators (+): 2-Mercaptoethanol; Mg2+
   inhibitors (-): Mn2+
5. Acetoacetate <-> CO2 + Acetone
   acetoacetate decarboxylase (EC 4.1.1.4): Rattus norvegicus
6. 2 Acetyl-CoA <-> Coenzyme A + Acetoacetyl-CoA
   acetyl-CoA C-acetyltransferase (EC 2.3.1.9): Arabidopsis thaliana PED1 (Q56WD9); Candida tropicalis PACTA (Q12598); Clostridium acetobutylicum thlA (P45359); Enterococcus faecalis EF_1364 (Q835L3), mvaE (Q9FD70); Helianthus annuus; Homo sapiens ACAT1 (P24752); Rattus norvegicus Acat1 (P17764), Acat2 (Q5XI22); Rhizobium sp. (Cicer); Sus scrofa LCTHIO (Q9TUF6); Thermus thermophilus; Zoogloea ramigera
   acetyl-CoA C-acyltransferase (EC 2.3.1.16): Candida tropicalis P33290; Escherichia coli fadA (P21151), fadB (P21177); Helianthus annuus; Mycobacterium tuberculosis fadA5 (I6XHI4), fadA6 (I6XHJ3); Rattus norvegicus Acaa1b (P07871), Scp2 (P11915), Acaa2 (P13437), Acaa1a (P21775)
   [acyl-carrier-protein] S-acetyltransferase (EC 2.3.1.38): Streptomyces collinus
   activators (+): K+; KCl; NaCl
   cofactors: Mg2+